N'-(11H-indolo(3,2-c)quinolin-6-yl)-N,N-dimethylethane-1,2-diamine
Homo sapiens, Comparative Toxicogenomics Database, MeSH C524250

N'-(11H-indolo(3,2-c)quinolin-6-yl)-N,N-dimethylethane-1,2-diamine results in decreased expression of protein:
- BCL2, BCL2L1, CCND1, IL6, VEGFA (PMID 18638462)

N'-(11H-indolo(3,2-c)quinolin-6-yl)-N,N-dimethylethane-1,2-diamine results in increased expression of protein:
- BAX, PTPN6 (PMID 18638462)

N'-(11H-indolo(3,2-c)quinolin-6-yl)-N,N-dimethylethane-1,2-diamine results in decreased phosphorylation of protein:
- STAT5A, STAT5B (PMID 18638462)

Interactions in context:
- IL6 protein inhibits the reaction [N'-(11H-indolo(3,2-c)quinolin-6-yl)-N,N-dimethylethane-1,2-diamine results in increased expression of BAX protein] (PMID 18638462)
- IL6 protein inhibits the reaction [N'-(11H-indolo(3,2-c)quinolin-6-yl)-N,N-dimethylethane-1,2-diamine results in decreased expression of BCL2 protein] (PMID 18638462)
- IL6 protein inhibits the reaction [N'-(11H-indolo(3,2-c)quinolin-6-yl)-N,N-dimethylethane-1,2-diamine results in decreased expression of BCL2L1 protein] (PMID 18638462)
- IL6 protein inhibits the reaction [N'-(11H-indolo(3,2-c)quinolin-6-yl)-N,N-dimethylethane-1,2-diamine results in decreased expression of CCND1 protein] (PMID 18638462)
- IL6 protein inhibits the reaction [N'-(11H-indolo(3,2-c)quinolin-6-yl)-N,N-dimethylethane-1,2-diamine results in decreased expression of VEGFA protein] (PMID 18638462)
- IL6 protein inhibits the reaction [N'-(11H-indolo(3,2-c)quinolin-6-yl)-N,N-dimethylethane-1,2-diamine results in decreased phosphorylation of STAT5A protein] (PMID 18638462)
- IL6 protein inhibits the reaction [N'-(11H-indolo(3,2-c)quinolin-6-yl)-N,N-dimethylethane-1,2-diamine results in decreased phosphorylation of STAT5B protein] (PMID 18638462)
- N'-(11H-indolo(3,2-c)quinolin-6-yl)-N,N-dimethylethane-1,2-diamine results in decreased phosphorylation of and results in decreased activity of SRC protein (PMID 18638462)
